2-methyl-4-isothiazolin-3-one
Homo sapiens, Comparative Toxicogenomics Database, MeSH C011506

2-methyl-4-isothiazolin-3-one results in increased expression of mRNA:
- AADAC, AADACP1, ABCB11, ABCC2, ABHD16B, ABHD17B, ABHD5, ABL2, ACTBL2, ADAMTS1, ADM, ADRA2A, ADRB2, AFDN-DT, AHSA1, ALOXE3, ANGPTL4, ANKRD1, ANKRD30B, ANKRD42, ANKRD60, ANKUB1, ANTXR2, AP1B1P1, APCDD1L-DT, ARC, AREG, ARID5B, ARL4D, ARRDC3, ASB5, ATF3, ATF7IP2, ATG4A, ATP13A3-DT, ATP1B1, ATP1B2, AXIN2, B3GNT5, BAG3, BAMBI, BCL2A1, BMP2, BMP6, BPGM, BRD2, BSND, BTG1, BTG2, C1orf116, C1orf52, C3orf52, C6orf141, CA2, CACYBP, CALB2, CAMSAP3, CASP4, CATSPERH, CBX4, CCDC121, CCDC62, CCL26, CCN2, CCN3, CCNA1, CCND1, CCNE1, CCNL1, CD14, CD300A, CD55, CD83, CDO1, CELA2B, CEMIP, CEP295NL, CFAP20, CFAP53, CFLAR-AS1, CGAS, CHORDC1, CHORDC1P4, CHRNA9, CITED1, CLDN12, CLDN22, CLEC2B, CLK1, CLU, CNR1, CPEB2, CPEB4, CPN2, CRYAB, CSKMT, CSRNP1, CXCL3, CXCR4, CYB5R2, CYP2B6, CYP4F11, CYP4F12, CZ1P-ASNS, DAW1, DBR1, DCT, DDIT3, DEDD2, DENND2C, DHRS9, DIPK2A, DKK1, DLGAP1-AS2, DLL1, DLL4, DLX2, DLX3, DNAH17, DNAJA4, DNAJB1, DNAJB4, DNAJB5-DT, DNAJC22, DPH7, DPP4, DRAIC, DSTNP2, DUSP10, DUSP2, DUSP5, DUSP6, EAF1, EAF2, EDN1, EFCAB12, EFL1P1, EFNB2, EGR1, EGR2, EIF4A2, ELFN1, ELOA3BP, ELOA3P, ELOVL4, EMP1, ENPP2, ENTPD7, EPHA4, EPHB3 (PMID 31629900)
- EPPK1, EREG, ERO1B, ERRFI1, ESM1, ETS2, ETV3, EVPLL, FABP3, FABP5, FAM117A, FAM120AOS, FAM13A, FAM171B, MIMS1, FAM222A, FAM41C, FAM43A, SACK1C-AS1, FAU, FBXL14, FBXO48, FBXW10, FCRLA, FEM1C, FKBP4, FLRT3, FNDC7, FOS, FOSB, FOSL1, FOXC1, FOXG1, FOXL1, FRG2, FRG2B, FRG2C, FST, FZD8, GABARAPL1, GADD45A, GADD45B, GADD45G, GAL, GARIN4, GAS6-AS1, GAS6-DT, GATA2, GATA3, GCM2, GCNA, GCNT4, GDF9, GEM, GEMIN8P4, GIPR, GLUD1, GLUL, GNG14, GPAT3, GPR183, GPR3, GPR50, GPX3, GRHL1, GRM2, H2BC18, H2BC21, H2BC5, H2BC8, H2BC9, H3C1, H3C13, H3C3, HAND1, HAS2, HBEGF, HES1, HEXIM1, HEY1, HEY2, HHIP, HIC1, HLX, HMGCS1, HNRNPU, HOMER1, HOXA1, HOXB5, HS3ST2, HSP90AA1, HSP90AB1, HSPA1A, HSPA1B, HSPA1L, HSPA2, HSPA4L, HSPA6, HSPA7, HSPB8, HSPD1, HSPH1, ICAM3, IDI1, IDI2-AS1, IER2, IER3, IER5, IER5L, IFRD1, IL11, IL1B, IL33R, IL24, IL6, IL6-AS1, IL6R, INA, INHBA, INTS6, INTS6L, IRAK2, IRF4, IRS2, ITGA2, JUN, JUNB, KBTBD8, KCNJ2, KCNK1, KCNMB4, KCNQ1OT1, KDM6B, KDM7A-DT, KDR, KITLG, KLF10, KLF4, KLF5, KLHL15, KPNA7, KRT33B, KRT34, KRTAP21-2, KRTAP2-3, KRTAP2-4, KRTAP3-2, KRTAP4-12, KRTAP4-8, KRTAP9-8 (PMID 31629900)
- LBH, LCE3D, LEF1, LENEP, LETM2, LINC00161, LINC00184, LINC00322, LINC00431, LINC00440, LINC00452, LINC00460, LINC00624, LINC00641, LINC00689, LINC00702, LINC00707, LINC00862, LINC00941, LINC01058, LINC01179, LINC01227, LINC01238, LINC01273, LINC01433, LINC01605, LINC01635, LINC01854, LINC01907, LINC01943, LINC02150, LINC02878, LINC-PINT, LIPG, LNP1, LORICRIN, LPAR6, LPXN, LRIF1, LRRC59, LRRC8B, LSMEM1, LUCAT1, LY6G6C, LYPD3, MAF, MAFA, MAFA-AS1, MAFB, MAFF, MALINC1, MAN1A1, MAP2K3, MAP3K8, MARVELD3, MC5R, MCF2L-AS1, MCM5, MCPH1-AS1, MEG3, MEG8, MERTK, METTL6, MFAP3, MFSD2A, MGAM, MGAM2, MINAR1, MIR1185-1, MIR1193, MIR154, MIR200C, MIR222, MIR2909, MIR299, MIR300, MIR3122, MIR3143, MIR323A, MIR323B, MIR329-1, MIR329-2, MIR3671, MIR3689F, MIR376B, MIR377, MIR379, MIR380, MIR382, MIR411, MIR425, MIR4516, MIR4521, MIR4525, MIR487A, MIR487B, MIR495, MIR520F, MIR543, MIR544A, MIR548Q, MIR548T, MIR554, MIR616, MIR654, MIR668, MIR758, MIR889, MIR96, MMP1, MMP12, MOB4, MORF4L2-AS1, MRPL18, MTRFR, MYCT1, MYLIP, MYO7A, NABP1, NAV3, NCR3LG1, NEDD4L, NEDD9, NEFM, NEUROG2, NEXN-AS1, NFATC2, NFKBIZ, NKX3-1, NOCT, NOP16, NPPC, NPR2, NPTX1, NR4A1, NR4A2, NR4A3, NRARP, NT5DC3, NT5E, NUDT4, NUFIP2, NUP210L, NXF1, NXT2, OACYLP, OPN1LW, OR2B6, OR7E14P, OR7E47P (PMID 31629900)
- OSR2, OVOL1, PARD3-DT, PARD6B, PARD6G-AS1, PARP15, PAXBP1-AS1, PCDH10, PCDH17, PCDH18, PCDH7, PCDH9, PDGFA, PDGFRA, PDK4, PELI1, PGF, PHLDA2, PI3, PIK3R3, PLA2G10, PLK3, PMAIP1, PNLDC1, PNP, POLG2, POU3F1, PPARG, PPP1R15A, PPP1R35-AS1, PPP1R36, PPP1R3C, PRDM1, PRDM10-DT, PRDM8, PSD2-AS1, PTGER2, PTGER4, PTHLH, PTX3, RAET1K, RALY-AS1, RASD1, RASL11A, RASL11B, RASSF10, RBM24, RBP5, RDH10, RELN, REM2, REXO1L2P, RFPL4AL1, RGCC, RGS16, RGS2, RGS4, RIPK2, RND1, RND3, RNF122, RNF152, RNF19B, RNF225, RNF227, RNU11, RNU6ATAC, RPL13P5, RPL32, RPLP0P2, RPLP1, RPP25, RPS12, RPS2, RPS27, RPS6KA2-IT1, RPSAP52, RRAD, RRP12, RSRC2, RSRP1, RTL5, RYBP, S1PR1, S1PR3, SAP18, SAT1, SATB2, SCAND3, SCG5, SCIN, SCN3A, SEPTIN14P20, SERINC4, SERPINB10, SERPINB2, SERPINB7, SERTAD1, SESN1, SFTA1P, SGK1, SGMS2, SHC4, SIAH1, SIX4, SKIDA1, SKP1, SLC16A10, SLC22A20P, SLC25A33, SLC67A1-AS, SLC7A5P2, SLIT2, SLIT2-IT1, SMAGP, SMIM24, SMOX, SNAI1, SNAR-B2, SNAR-C3, SNAR-C4, SNAR-D, SNAR-E, SNAR-H, SNHG12, SNHG19, SNHG5, SNHG8, SNIP1, SNORA14A, SNORA14B, SNORA26, SNORA31, SNORA33, SNORA3B, SNORA60, SNORA64, SNORA70G, SNORA74A, SNORA75, SNORA7B, SNORD104, SNORD113-1, SNORD114-10, SNORD114-11, SNORD114-12, SNORD114-13, SNORD114-14, SNORD114-15, SNORD114-16 (PMID 31629900)
- SNORD114-17, SNORD114-19, SNORD114-2, SNORD114-20, SNORD114-21, SNORD114-22, SNORD114-23, SNORD114-24, SNORD114-25, SNORD114-26, SNORD114-27, SNORD114-28, SNORD114-29, SNORD114-30, SNORD114-31, SNORD114-5, SNORD114-6, SNORD114-7, SNORD114-9, SNORD11B, SNORD13P1, SNORD14E, SNORD51, SNORD6, SNORD99, SOCS3, SOWAHC, SOX7, SOX9, SPACDR, SPANXA1, SPANXB1, SPANXN1, SPANXN3, SPATA4, SPG7, SPMAP1, SPMIP1, SPMIP10, SPRY2, SPRY4, SPTY2D1, SRXN1, STAP2, STC1, STX11, STYK1, SYDE2, SYF2, SYNE1, TAF4B, TAX1BP1-AS1, FYRD1, TBX3, TDRG1, TECTA, TENT5A, TENT5C, TEX14, TFAP2C, TFPI2, THAP2, THBD, THUMPD3-AS1, TIPARP-AS1, TLR4, TM4SF1, TMC6, TMEM100, TMEM156, TMEM88, TMPRSS2, TNFAIP3, TNFAIP6, TNFRSF10D, TNFSF14, TNFSF15, TOX, TPI1, TRIB1, TRIB2, TRIM43, TRIM52, TSC22D2, TSPAN13, TSPYL2, TUBA4A, TUBB2A, TXNL4B, UBB, UBC, UCA1, UCKL1-AS1, UGDH, ULBP1, ULBP3, USP17L10, USP17L11, USP17L12, USP17L15, USP17L17, USP17L18, USP17L19, USP17L20, USP17L21, USP17L22, USP17L25, USP17L5, USP17L6P, USP17L9P, USP38, USPL1, VAMP1, VTRNA1-1, VTRNA1-2, VTRNA1-3, VTRNA2-1, WDR47, XDH, XIRP1, YAE1, YEATS4, YOD1, YTHDC1, ZBTB10, ZC3H12A, ZCCHC12, ZFAND2A, ZFAND5, ZFAS1, ZKSCAN5, ZNF296, ZNF451-AS1, ZNF597, ZNF622, ZNF804A, ZNF844, ZNF878, ZNF92, ZNRD2-DT (PMID 31629900)
- AKR1B10, CCL20, CXCL1, CXCL14, CXCL8, CYP1A1, DUSP1, FABP4, GCLC, GCLM, HMOX1, ICAM1, IL1A, MMP10, MMP3, NQO1, PTGS2, SERPINB3, SLC7A11, TNF, TXNRD1 (PMID 30806763)

2-methyl-4-isothiazolin-3-one results in decreased expression of mRNA:
- ACSF2, AGL, ALDH1L2, ALDH6A1, APOC1, APOLD1, CASTOR2, CCNF, CDCA7, CDK15, CENPB, CEP250, CLTCL1, COA5, COQ2, CREB1, CTSO, CYP2A13, DBP, DENND11, DIPK1A, DUSP19, DYSF, EEFSEC, ERCC6, F2RL2, FBXO46, FGFR2, FNDC10, GCSHP3, GLI2, GSTA2, GXYLT2, H1-1, H1-2, H1-3, H1-4, H1-5, H2AC13, H2AC14, H2AC15, H2AC17, H2AC19, H2AC20, H2AC21, H2AC4, H2AC6, H2AC8, H2BC10, H2BC14, H2BC3, H2BP1, H3C11, H3C12, H3C15, H3C2, H3C4, H3C6, H3C7, H3C8, H4C11, H4C12, H4C2, H4C4, HLA-DQB1, IDH2, LGSN, LINC00294, LINC00342, LINC01224, LUARIS, MAML2, MIR1206, MIR210HG, MIR2116, MIR3167, MIR3198-1, MIR320D2, MIR3911, MIR3914-1, MIR4668, MIR579, MIR644A, MT1F, MTRNR2L10, MTRNR2L2, NHLRC2, NPR3, NUDT12, PCDHB10, PCDHB11, PCDHB13, PDCD4, PDE1C, PDGFRB, PIGZ, PLD1, POLE2, POT1, RANBP6, RNU5D-1, RPL39L, SECTM1, SMAD4, SNORD113-6, SPC24, TAS2R10, TAS2R19, TAS2R30, TAS2R46, TBC1D2, TBC1D3E, TGFBR1, TIA1, TMEM170B, TMOD2, VLDLR, WHAMMP1, ZFP14, ZFP62, ZFP90, ZNF25, ZNF284, ZNF292, ZNF334, ZNF33A, ZNF429, ZNF658B, ZNF865, ZXDA (PMID 31629900)

2-methyl-4-isothiazolin-3-one results in increased expression of protein:
- APAF1, ATG5, BAX, BCL2, BECN1, CYCS, LAMP2, MMP2, MTOR, SQSTM1 (PMID 29110394)
- CD86, ICAM1 (PMID 30806763)
- FBL, MAP1LC3B (PMID 31629900)

2-methyl-4-isothiazolin-3-one results in increased secretion of protein:
- IFNG, IL1B, IL6, MMP1, MMP3 (PMID 31629900)
- CCL4, CCL5, CXCL8, IL16 (PMID 30806763)

2-methyl-4-isothiazolin-3-one results in increased expression of protein modified form:
- CASP3, CASP9, MTOR, TP53 (PMID 29110394)

2-methyl-4-isothiazolin-3-one results in decreased expression of protein:
- CAV1, NFKBIA (PMID 29110394)

2-methyl-4-isothiazolin-3-one results in increased activity of protein:
- CAT (PMID 31629900)

2-methyl-4-isothiazolin-3-one results in increased cleavage of protein:
- PARP1 (PMID 29110394)

2-methyl-4-isothiazolin-3-one results in decreased expression of protein modified form:
- RELA (PMID 29110394)

2-methyl-4-isothiazolin-3-one results in increased phosphorylation of protein:
- TP53 (PMID 31629900)

Interactions in context:
- [5-chloro-2-methyl-4-isothiazolin-3-one co-treated with 2-methyl-4-isothiazolin-3-one] results in decreased expression of CXCL14 protein (PMID 31734321)
- 2-methyl-4-isothiazolin-3-one results in increased expression of and results in increased secretion of CXCL8 protein (PMID 29110394)
- 2-methyl-4-isothiazolin-3-one results in increased expression of and results in increased secretion of IFNG protein (PMID 29110394)
- 2-methyl-4-isothiazolin-3-one results in increased expression of and results in increased secretion of IL10 protein (PMID 29110394)
- 2-methyl-4-isothiazolin-3-one results in increased expression of and results in increased cleavage of MAP1LC3B protein (PMID 29110394)
- 2-methyl-4-isothiazolin-3-one results in increased expression of and results in increased activity of NFE2L2 protein (PMID 30806763)
- 2-methyl-4-isothiazolin-3-one results in increased expression of and results in increased secretion of TGFB1 protein (PMID 29110394)
- [5-chloro-2-methyl-4-isothiazolin-3-one co-treated with 2-methyl-4-isothiazolin-3-one] results in increased expression of VEGFA protein (PMID 25617811)

Effects on cell and tissue processes:
- 2-methyl-4-isothiazolin-3-one results in increased apoptotic body, in Bronchi, Epithelial Cells, Cell Line (PMID 31629900)
- 2-methyl-4-isothiazolin-3-one results in decreased cellular metabolic process, in Bronchi, Epithelial Cells, Cell Line (PMID 31629900)
- 2-methyl-4-isothiazolin-3-one results in decreased glutathione biosynthetic process, in THP-1 Cells (PMID 30806763)
- 2-methyl-4-isothiazolin-3-one affects mitochondrion organization, in Bronchi, Epithelial Cells, Cell Line, Mitochondria (PMID 31629900)
- 2-methyl-4-isothiazolin-3-one results in decreased mitochondrion organization, in Liver, Epithelial Cells, Cell Line (PMID 29110394)
- 2-methyl-4-isothiazolin-3-one results in increased negative regulation of ATP biosynthetic process, in Liver, Epithelial Cells, Cell Line (PMID 29110394)
- 2-methyl-4-isothiazolin-3-one results in increased negative regulation of cell population proliferation, in Keratinocytes, Cell Line (PMID 29110394)
- 2-methyl-4-isothiazolin-3-one results in increased negative regulation of cell population proliferation, in Bronchi, Epithelial Cells, Cell Line (PMID 29110394)
- 2-methyl-4-isothiazolin-3-one results in increased negative regulation of cell population proliferation, in Liver, Epithelial Cells, Cell Line (PMID 29110394)
- 2-methyl-4-isothiazolin-3-one affects nuclear membrane organization, in Bronchi, Epithelial Cells, Cell Line, Cell Nucleus (PMID 31629900)
- 2-methyl-4-isothiazolin-3-one results in decreased nuclear membrane organization, in Liver, Epithelial Cells, Cell Line (PMID 29110394)
- 2-methyl-4-isothiazolin-3-one affects nucleolus organization, in Bronchi, Epithelial Cells, Cell Line, Cell Nucleolus (PMID 31629900)
- 2-methyl-4-isothiazolin-3-one results in increased phosphatidylserine exposure on apoptotic cell surface, in Bronchi, Epithelial Cells, Cell Line, Cell Membrane (PMID 31629900)
- 2-methyl-4-isothiazolin-3-one results in decreased plasma membrane organization, in Liver, Epithelial Cells, Cell Line (PMID 29110394)
- 2-methyl-4-isothiazolin-3-one results in increased positive regulation of apoptotic process, in Liver, Epithelial Cells, Cell Line (PMID 29110394)
- 2-methyl-4-isothiazolin-3-one results in increased positive regulation of autophagosome assembly, in Liver, Epithelial Cells, Cell Line (PMID 29110394)
- 2-methyl-4-isothiazolin-3-one results in increased positive regulation of nitric oxide biosynthetic process, in Liver, Epithelial Cells, Cell Line (PMID 29110394)
- 2-methyl-4-isothiazolin-3-one results in increased positive regulation of reactive oxygen species biosynthetic process, in Liver, Epithelial Cells, Cell Line (PMID 29110394)
- 2-methyl-4-isothiazolin-3-one affects reactive nitrogen species metabolic process, in Bronchi, Epithelial Cells, Cell Line, Intracellular Space (PMID 31629900)
- [2-methyl-4-isothiazolin-3-one affects reactive nitrogen species metabolic process] which results in decreased abundance of Nitric Oxide, in Bronchi, Epithelial Cells, Cell Line, Intracellular Space (PMID 31629900)
- 2-methyl-4-isothiazolin-3-one results in increased reactive oxygen species biosynthetic process, in THP-1 Cells (PMID 30806763)
- 2-methyl-4-isothiazolin-3-one affects reactive oxygen species metabolic process, in Bronchi, Epithelial Cells, Cell Line, Intracellular Space (PMID 31629900)
- [2-methyl-4-isothiazolin-3-one affects reactive oxygen species metabolic process] which results in increased abundance of Reactive Oxygen Species, in Bronchi, Epithelial Cells, Cell Line, Intracellular Space (PMID 31629900)
